Pathway figure: Initiation of oocyte and follicular growth
Paper: REGULATION OF GERM CELL DEVELOPMENT BY INTERCELLULAR SIGNALING IN THE MAMMALIAN OVARIAN FOLLICLE. Hugh J. Clarke. Wiley Interdiscip Rev Dev Biol. ;7(1):10.1002/wdev.294. PMC5746469, F3
Possible Homo sapiens genes, matched automatically to the figure's text: PTEN, PDK1, AKT1, PI3, TSC2, TSC1, MTOR, EIF4EBP1, RPS6KB1
Possible Mus musculus genes, matched automatically to the figure's text: Pten, Pdk1, Akt1, Tsc2, Tsc1, Mtor, Eif4ebp1, Rps6kb1, Kitl

Caption: (A) Schematic representation of the canonical PI3-kinase signaling pathway.(B) Possible signaling pathway that activates oocyte growth. Oocytes in primordial follicles are enclosed by squamous granulosa cells. Unknown signals trigger an increase in protein synthesis in the granulosa cells and a transition to a cuboidal morphology. This may reflect entry into the mitotic cell cycle. The granulosa cells may increase production of KITL; another possibility is that synthesis of the more bioactive membrane-bound form becomes favored. The consequent activation of KIT signaling within the oocyte increases protein synthesis, thus driving an increase in cell size.
